Reaction: L-methionyl-L-tryptophanyl-Protein + acetyl-CoA = CoA
Not balanced or not checked.
Compounds:
- L-methionyl-L-tryptophanyl-Protein (MNXM1101027; seedM:cpd36486), C16H21N3O2S*, charge 1, SMILES [*]C(=O)[C@H](CC1=CNC2=CC=CC=C12)NC(=O)[C@@H]([NH3+])CCSC
- acetyl-CoA (MNXM1104266; chebi:57288), C23H34N7O17P3S, charge -4, SMILES CC(=O)SCCNC(=O)CCNC(=O)[C@H](O)C(C)(C)COP(=O)([O-])OP(=O)([O-])OC[C@H]1O[C@@H](N2C=NC3=C2N=CN=C3N)[C@H](O)[C@@H]1OP(=O)([O-])[O-]
- CoA (MNXM727276; chebi:57287), C21H32N7O16P3S, charge -4, SMILES CC(C)(COP(=O)([O-])OP(=O)([O-])OC[C@H]1O[C@@H](N2C=NC3=C2N=CN=C3N)[C@H](O)[C@@H]1OP(=O)([O-])[O-])[C@@H](O)C(=O)NCCC(=O)NCCS

The same reaction in each source database:
- ModelSEED: Acetyl-CoA + L-methionyl-L-tryptophanyl-Protein = CoA + H+

Names: N-terminal methionine N(alpha)-acetyltransferase NatC
EC numbers: 2.3.1.256 (N-terminal methionine N(alpha)-acetyltransferase NatC)
Source identifiers: ModelSEED rxn41280
MetaNetX MNXR183954
